Ortholog: cyclin-dependent kinase 10
KEGG ortholog K02449
Symbol: CDK10
EC: 2.7.11.22

Diseases
- Al Kaissi syndrome (H02493)

Functional classification
- KEGG Orthology (KO) > Brite Hierarchies > Protein families: metabolism > Protein kinases
- Enzymes > 2. Transferases > 2.7  Transferring phosphorus-containing groups > 2.7.11  Protein-serine/threonine kinases > 2.7.11.22  cyclin-dependent kinase
- Protein kinases > Serine/threonine kinases: CMGC group > CDK family

Genes in model organisms
- Homo sapiens (human): CDK10
- Mus musculus (house mouse): Cdk10
- Drosophila melanogaster (fruit fly): Cdc2rk
- Rattus norvegicus (rat): Cdk10
- Danio rerio (zebrafish): cdk10

Cross-references
- GO: 0004693

References
- Brambilla R and Draetta G. Molecular cloning of PISSLRE, a novel putative member of the cdk family of protein serine/threonine kinases. Oncogene 9:3037-41 (1994) PMID:8084611
- Guen VJ et al. CDK10/cyclin M is a protein kinase that controls ETS2 degradation and is deficient in STAR syndrome. Proc Natl Acad Sci U S A 110:19525-30 (2013) doi:10.1073/pnas.1306814110
